Histamine/H1R signaling in regulating cardiomyocyte differentiation derived from human induced pluripotent stem cells
Disruption of histamine/H1R signaling pathway represses cardiac differentiation and maturation of human induced pluripotent stem cells. Xiaowei Zhu, et al. Stem Cell Res Ther. 2020;11:27. PMC7055148, F8

Schematic model of histamine/H1R signaling in regulating cardiomyocyte differentiation derived from human induced pluripotent stem cells
